# HMGCL
Organism: Homo sapiens
Identifier: P35914
Protein name: Hydroxymethylglutaryl-CoA lyase, mitochondrial

Regulation collected from pathway and interaction resources:
1. Binding partners, no direction known: MS4A7 [HPRD, SPIKE; PMID 16169070]

Intercellular roles and location: extracellular, intracellular